Pathway figure: Ub-Dependent and Ub-Independent Mitophagy
Paper: Mitophagy’s impacts on cancer and neurodegenerative diseases: implications for future therapies. Jason Huang, et al. J Hematol Oncol. 2025;18(NA). PMC12317492, F1
Candidate Homo sapiens genes, from OCR of the figure and alias matching: OPTN, SQSTM1, BECN1, NBR1, PINK1, AMBRA1, BNIP3, FUNDC1, PHB2
Candidate Mus musculus genes, from OCR of the figure and alias matching: Optn, Sqstm1, Becn1, Nbr1, Pink1, Ambra1, Bnip3, Fundc1, Phb2

Caption: Ub-Dependent and Ub-Independent Mitophagy. Damaged mitochondria can result from various factors, including mtDNA damage, ROS, hypoxia, inflammation, pathogenic proteins, and both genetic and environmental insults, which are commonly associated with the progression of NDDs and cancer. These damaged mitochondria can be removed through Ub-dependent and Ub-independent mitophagy mechanisms. In the Ub-dependent pathway, mitochondrial outer membrane proteins (e.g., MFN1/2, VDAC1, TOM20) are ubiquitinated by Parkin, which is activated by PINK1. This tagging of proteins leads to the recruitment of Ub-binding mitophagy adaptors (e.g., OPTN, NDP52, P62/SQSTM1, BECN1, NBR1), which then interact with LC3 on autophagosomes, facilitating the engulfment and degradation of the damaged mitochondria. The Ub-independent pathway involves mitophagy receptors (e.g., AMBRA1, BNIP3/NIX, FUNDC1, PHB2, cardiolipin), which are directly activated by mitochondrial damage and bind to LC3, promoting mitochondrial degradation
